Mutational routes to SCV formation.Notes: The diagram shows part of the cdG/RsmA signaling network in Pseudomonas aeruginosa
Role of small colony variants in persistence of Pseudomonas aeruginosa infections in cystic fibrosis lungs. Jacob G Malone. Infect Drug Resist. 2015;8:237-247. PMC4524453, F5

Mutational routes to SCV formation.Notes: The diagram shows part of the cdG/RsmA signaling network in Pseudomonas aeruginosa. Hypothetical SCV-inducing mutations in uncharacterized DGCs are included. Signaling systems where mutations have been implicated in clinically relevant SCV formation are circled. Activating signals are denoted with arrows, suppression with bars. Purple hexagons represent cdG molecules. Pathways where the link to SCV is hypothetical or uncertain are marked with question marks (?). The dashed arrow refers to a pathway where the relationship to clinical SCV formation is currently unclear.Abbreviations: SCV, small colony variant; DGC, diguanylate cyclase.
